Temoporfin (USAN/INN)
KEGG drug D06066

[Properties]
Formula: C44H32N4O4
Exact mass: 680.2424
Mol weight: 680.75

[Efficacy]
Antineoplastic, Photosensitizer

[Interactions]
DDI search

[Classification]
Anatomical Therapeutic Chemical (ATC) classification > L ANTINEOPLASTIC AND IMMUNOMODULATING AGENTS > L01 ANTINEOPLASTIC AGENTS > L01X OTHER ANTINEOPLASTIC AGENTS > L01XD Sensitizers used in photodynamic/radiation therapy > L01XD05 Temoporfin
New drug approvals in Europe [br08329.html] > European public assessment reports (EPAR) authorised medicine

[Comment]
Same as: C11730
ATC code: L01XD05

[Cross-references]
CAS: 122341-38-2
PubChem: 47207724
ChEBI: 9437
LigandBox: D06066
